MNXR189060: GTP 7,8-8,9-dihydrolase Folate biosynthesis

Reaction: 2,5-diamino-6-ribosylamino-4(3H)pyrimidinone 5'-triphosphate = 2,5-Diamino-6-(5'-triphosphoryl-3',4'-trihydroxy-2'-oxopentyl)-amino-4-oxopyrimidine
Mass and charge balanced.
Compounds:
- 2,5-diamino-6-ribosylamino-4(3H)pyrimidinone 5'-triphosphate (MNXM1102965; chebi:929), C9H18N5O14P3, charge 0, SMILES NC1=NC(N[C@@H]2O[C@H](COP(=O)(O)OP(=O)(O)OP(=O)(O)O)[C@@H](O)[C@H]2O)=C(N)C(=O)N1
- 2,5-Diamino-6-(5'-triphosphoryl-3',4'-trihydroxy-2'-oxopentyl)-amino-4-oxopyrimidine (MNXM4269; keggC:C06148), C9H18N5O14P3, charge 0, SMILES NC1=NC(NCC(=O)C(O)C(O)COP(=O)(O)OP(=O)(O)OP(=O)(O)O)=C(N)C(=O)N1
EC numbers: 3.5.4.16 (GTP cyclohydrolase I)

The same reaction in each source database:
- BiGG r0777 (GTP 7,8-8,9-dihydrolase Folate biosynthesis): 2,5-Diamino-6-(5-triphosphoryl-3,4-trihydroxy-2-oxopentyl)- amino-4-oxopyrimidine = 4 H+ + 2,5-Diaminopyrimidine nucleoside triphosphate
- KEGG R05048 (2,5-diaminopyrimidine nucleoside triphosphate mutase): 2,5-Diaminopyrimidine nucleoside triphosphate <=> 2,5-Diamino-6-(5'-triphosphoryl-3',4'-trihydroxy-2'-oxopentyl)-amino-4-oxopyrimidine
- ModelSEED rxn03421 (2,5-Diaminopyrimidine nucleoside triphosphate mutase; 2,5-diaminopyrimidine nucleoside triphosphate mutase; R05048): 2,5-Diaminopyrimidine nucleoside triphosphate = 2,5-Diamino-6-(5'-triphosphoryl-3',4'-trihydroxy-2'-oxopentyl)- amino-4-oxopyrimidine
- VMH r0777: 2,5-Diaminopyrimidine nucleoside triphosphate => 2,5-Diamino-6-(5-triphosphoryl-3,4-trihydroxy-2-oxopentyl)- amino-4-oxopyrimidine
- VMH r0778: 2,5-Diaminopyrimidine nucleoside triphosphate => 2,5-Diamino-6-(5-triphosphoryl-3,4-trihydroxy-2-oxopentyl)- amino-4-oxopyrimidine
